Reaction catalysed:
- primary fluorescent chlorophyll catabolite + 2 oxidized [2Fe-2S]-[ferredoxin] = red chlorophyll catabolite + 2 reduced [2Fe-2S]-[ferredoxin] + 3 H(+)
Rhea reactions: primary fluorescent chlorophyll catabolite + 2 oxidized [2Fe-2S]-[ferredoxin] = red chlorophyll catabolite + 2 reduced [2Fe-2S]-[ferredoxin] + 3 H(+) (RHEA:24752)
Pathways recorded on its proteins:
- Porphyrin-containing compound metabolism; chlorophyll degradation (3)

Swiss-Prot proteins (3 in 3 organisms):
- Arabidopsis thaliana (Mouse-ear cress): RCCR (Q8LDU4)
- Hordeum vulgare (Barley): rccR (Q9MTQ6)
- Oryza sativa subsp. japonica (Rice): RCCR1 (Q338P6)

This is EC 1.3.7.12, red chlorophyll catabolite reductase.
Other names: RCCR; RCC reductase; red Chl catabolite reductase
Class: Oxidoreductases (EC 1.-.-.-) > Acting on the CH-CH group of donors (EC 1.3.-.-) > With an iron-sulfur protein as acceptor (EC 1.3.7.-)
Comments:
- The enzyme participates in chlorophyll degradation, which occurs during leaf senescence and fruit ripening in higher plants.
- The reaction requires reduced ferredoxin, which is generated from NADPH produced either through the pentose-phosphate pathway or by the action of photosystem I.
- This reaction takes place while red chlorophyll catabolite is still bound to EC 1.14.15.17.
- Depending on the plant species used as the source of enzyme, one of two possible C-1 epimers of primary fluorescent chlorophyll catabolite (pFCC), pFCC-1 or pFCC-2, is normally formed, with all genera or species within a family producing the same isomer.
- After modification and export, pFCCs are eventually imported into the vacuole, where the acidic environment causes their non-enzymic conversion into colorless breakdown products called non-fluorescent chlorophyll catabolites (NCCs).
- Formerly EC 1.3.1.80.
